D-Aldose (cpd11742) in ModelSEED biochemistry

formula C6H12O6, charge 0, mass 180.0; SMILES OC[C@H]1OC(O)C(O)C(O)C1O; InChIKey WQZGKKKJIJFFOK-KNZZERQRSA-N

Synonyms: D-Aldose1; D-Aldose2

KEGG C00737

Formed in:
- alpha-D-Aldosyl beta-D-fructoside + D-Aldose <=> alpha-D-Aldosyl beta-D-fructoside + D-Aldose (rxn60732)
Consumed in:
- NAD + D-Aldose <=> NADH + H+ + Gluconolactone (rxn06263, EC 1.1.1.121)
- NAD + D-Aldose <=> NADH + H+ + D-Aldonolactone (rxn39368)